Tricarboxylic acid cycle in Porphyra purpurea (Red seaweed) (Ulva purpurea)

Class: Carbohydrate metabolism

Member: Succinate dehydrogenase cytochrome b560 subunit, gene SDH3, UniProt P80478
  Cofactors: heme
  Location: Mitochondrion inner membrane; Multi-pass membrane protein
  Function: Membrane-anchoring subunit of succinate dehydrogenase (SDH) that is involved in complex II of the mitochondrial electron transport chain and is responsible for transferring electrons from succinate to ubiquinone (coenzyme Q).
Member: Succinate dehydrogenase membrane anchor subunit, gene SDH4, UniProt P80479
  Cofactors: heme
  Location: Mitochondrion inner membrane; Multi-pass membrane protein
  Function: Membrane-anchoring subunit of succinate dehydrogenase (SDH).

Sub-pathway: fumarate from succinate (eukaryal route)
Step 1 of 1: Succinate dehydrogenase [ubiquinone] iron-sulfur subunit, gene SDH2, UniProt P80477, EC 1.3.5.1
  a quinone + succinate = fumarate + a quinol [RHEA:40523]
  Cofactors: [2Fe-2S] cluster, [3Fe-4S] cluster, [4Fe-4S] cluster
  Location: Mitochondrion inner membrane; Peripheral membrane protein; Matrix side
  Function: Iron-sulfur protein (IP) subunit of succinate dehydrogenase (SDH) that is involved in complex II of the mitochondrial electron transport chain and is responsible for transferring electrons from succinate to ubiquinone (coenzyme Q).
